tetrahydrofolate salvage from 5,10-methenyltetrahydrofolate (PWY-6613)

Organism: Pseudomonas aeruginosa PAO1
Source: PAMDB

Proteins
Bifunctional protein folD (folD, PA1796); Phosphoribosylglycinamide formyltransferase (purN, PA0944)

Metabolites
N1-(5-phospho-beta-D-ribosyl)glycinamide; tetrahydrofolate; N2-formyl-N1-(5-phospho-beta-D-ribosyl)glycinamide; 5,10-methenyltetrahydrofolate; H2O; H+; 10-formyl-tetrahydrofolate